Causal activity model. Organism: Mus musculus.

1. receptor ligand activity, enabled by Ins1 [PMID 29512653]
   part of: insulin receptor signaling pathway [PMID 29512653]
   directly positively regulates (+) step 3 (Insr insulin receptor activity) [PMID 29512653]

2. receptor ligand activity, enabled by Ins2 [PMID 29512653]
   part of: insulin receptor signaling pathway [PMID 29512653]
   directly positively regulates (+) step 3 (Insr insulin receptor activity) [PMID 29512653]

3. insulin receptor activity, enabled by Insr [PMID 23886629]
   part of: insulin receptor signaling pathway [PMID 23886629]
   directly positively regulates (+) step 4 (Insr protein tyrosine kinase activity) [PMID 8448209]

4. protein tyrosine kinase activity, enabled by Insr [PMID 8448209]
   part of: insulin receptor signaling pathway [PMID 8448209]
   directly positively regulates (+) step 6 (Irs1 transmembrane receptor protein tyrosine kinase adaptor activity); step 5 (Irs2 transmembrane receptor protein tyrosine kinase adaptor activity) [PMID 8649419]

5. transmembrane receptor protein tyrosine kinase adaptor activity, enabled by Irs2 [PMID 7534300]
   part of: insulin receptor signaling pathway [PMID 7534300]
   directly positively regulates (+) step 7 (Grb2 guanyl-nucleotide exchange factor adaptor activity)

6. transmembrane receptor protein tyrosine kinase adaptor activity, enabled by Irs1 [PMID 8649419]
   part of: insulin receptor signaling pathway [PMID 8649419]
   directly positively regulates (+) step 7 (Grb2 guanyl-nucleotide exchange factor adaptor activity) [PMID 8649419]

7. guanyl-nucleotide exchange factor adaptor activity, enabled by Grb2 [PMID 8479536]
   part of: insulin receptor signaling pathway [PMID 8649419]
   directly positively regulates (+) step 9 (Sos1 guanyl-nucleotide exchange factor activity) [PMID 8479536]; step 8 (Sos2 guanyl-nucleotide exchange factor activity)

8. guanyl-nucleotide exchange factor activity, enabled by Sos2 [PMID 14712229]
   part of: insulin receptor signaling pathway [PMID 7829473]
   directly positively regulates (+) step 10 (Hras protein-membrane adaptor activity) [PMID 7829473]

9. guanyl-nucleotide exchange factor activity, enabled by Sos1 [PMID 8479536]
   part of: insulin receptor signaling pathway [PMID 7829473]
   directly positively regulates (+) step 10 (Hras protein-membrane adaptor activity) [PMID 8479536]

10. protein-membrane adaptor activity, enabled by Hras [PMID 16405865]
   part of: insulin receptor signaling pathway [PMID 7829473]

Gene products: Grb2, Hras, Ins1, Ins2, Insr, Irs1, Irs2, Sos1, Sos2

Model: Insulin receptor signalling pathway 3 (Mouse)